Target: HPS1
Organism: Homo sapiens
Identifier: Q92902
Protein name: BLOC-3 complex member HPS1

Regulation collected from pathway and interaction resources:
- Binding partners, no direction known: HPS4 [HINT, HPRD, IntAct, SPIKE; PMID 12756248, 12847290, 20048159, 23084991, 17145710]

Intercellular roles and location: intracellular